Type: synthetic organic

Targets:
ABL proto-oncogene 1, non-receptor tyrosine kinase [ABL1] (inhibitor, inhibition; pIC50 7.4; human)
ABL proto-oncogene 1, non-receptor tyrosine kinase [ABL1] (inhibitor, inhibition; pIC50 7.9; human)

Ligand: relcobatinib